Vicriviroc maleate (USAN)
KEGG drug D06297

## Properties
Formula: C28H38F3N5O2. C4H4O4
Exact mass: 649.3087
Mol weight: 649.70

## Efficacy
Antiviral, CCR5 antagonist

## Targets
CCR5 (CD195)

## Pathways of the targets
Viral life cycle - HIV-1 (hsa03250)
Cytokine-cytokine receptor interaction (hsa04060)
Viral protein interaction with cytokine and cytokine receptor (hsa04061)
Chemokine signaling pathway (hsa04062)
Endocytosis (hsa04144)

## Classification
Target-based classification of drugs > Signaling molecules and receptors > Cytokine receptors > Chemokine receptors > CCR5 (CD195)
Antimicrobials > Antivirals > Entry, fusion or uncoating inhibitor > CCR5 antagonist

## Comment
Treatment of autoimmune conditions

## Cross-references
CAS: 599179-03-0
PubChem: 47207954
LigandBox: D06297
